Targets proteins of S-sulfhydration and their biological effects in bone diseases
S-sulfhydration: Novel insights into the antioxidant and antiinflammation in age-related diseases. Fei Liu, et al. J Adv Res. 2026 Mar;81(NA). PMC12957852, F3

Summary of targets proteins of S-sulfhydration and their biological effects in bone diseases. H2S exerts its influence on osteoblasts, osteoclasts, and chondrocytes by S-sulfhydration. BMP2 is S-sulfhydrated and then promotes the phosphorylation of SMAD1/4/5/8 complex, thereby promoting RUNX2 phosphorylation and accelerating osteogenesis. This process can be suppressed by several miRNAs, including miR-17, miR-26, miR-23a, and miR-31. H2S also facilitates S-sulfhydration of cysteine residues located on the Ca2+ transient receptor potential channel protein TRPV3/6, and activates the PKC/ERK/β-Catenin signaling pathway, ultimately leading to the activation of RUNX2 and subsequent promotion of BMSCs osteogenic differentiation. The S-sulfhydration of SIRT3 enhances new bone formation by promoting OPA1-mediated mitochondrial fusion and H3K9me3-mediated heterochromatin stabilization. In contrast, SAM transfers a methyl group to a substrate to generate SAH, which is subsequently hydrolyzed into adenosine and homocysteine. H2S regulates osteoclastogenesis mediated by OPG/RANKL by inhibiting C-Jun/DNMT1, thereby reducing bone loss caused by HCY. SP1 S-sulfhydration inhibits the expression of HDAC6, which in turn delays arthritis through the HDAC6/MyD88/NF-κB signalling axis, ultimately leading to a reduction in inflammatory response. In addition, H2S can also stimulate the PI3K/AKT pathway to suppress NFκB activation mediated by ROS generation, thereby attenuating inflammatory response and promoting chondrogenesis. BMP2, bone morphogenetic protein 2; RUNX2, runt-related transcription factor 2; TRPV3/6, transient receptor potential vanilloid sub-type 3/6; SIRT3, sirtuin 3; OPA1, optic atrophy 1; SAM, S-adenosyl methionine; SAH, S-adenosyl homocysteine; HCY, homocysteine; SP1, specificity protein 1; HDAC6, histone deacetylase 6

Possible Homo sapiens genes, matched automatically to the figure's text: IL13, CBS, DEPTOR, MLST8, JAK1, TYK2, STAT6, KEAP1, SIRT1, STAT3, SMAD3, SMAD4
